GalR regulon
Bifidobacterium gallicum DSM 20093, RegPrecise 3

Biological process: Galactose utilization
Regulator family: DeoR
Regulator locus tag: BIFGAL_00449
Regulog: GalR - Bifidobacteriaceae
Regulator type: Transcription factor
Size: 3 genes in 1 operons
Method: comparative genomics reconstruction; positions are relative to the first gene's start codon

Regulated operons:
Operon galR-galT1-galK
  Site: ATGTGCG-(3)-ATGTTCA at -75 (score 7.6)
  galR (BIFGAL_00449): Transcriptional regulator of galactose metabolism, DeoR family
  galT1 (BIFGAL_00450): Galactose-1-phosphate uridylyltransferase (EC 2.7.7.10)
  galK (BIFGAL_00451): Galactokinase (EC 2.7.1.6)
